Type: synthetic organic, approved drug

Targets:
β1-adrenoceptor [ADRB1] (antagonist; pA2 7.4-8.0; human; PMID 15716385)
β1-adrenoceptor [ADRB1] (antagonist; pKi 7.0-7.9; human; PMID 10079020, 15655528, 10411574, 24250787, 10372227, 41485077)
β2-adrenoceptor [ADRB2] (antagonist; pKi 6.3-6.9; human; PMID 10079020, 15655528, 10372227, 41485077)
β3-adrenoceptor [ADRB3] (antagonist; pKi 5.2; human; PMID 15655528, 10411574)
β3-adrenoceptor [ADRB3] (antagonist; pA2 4.6-5.0; human; PMID 16129733)

Ligand: metoprolol